Pathway: galactarate degradation
Organism: Escherichia coli (strain 55989 / EAEC)

Class: Carbohydrate acid metabolism

Sub-pathway: D-glycerate from galactarate
Step 2 of 3: 5-keto-4-deoxy-D-glucarate aldolase, gene garL (EC55989_3544), UniProt B7LH62, EC 4.1.2.20
  5-dehydro-4-deoxy-D-glucarate = 2-hydroxy-3-oxopropanoate + pyruvate [RHEA:27726]
  2-dehydro-3-deoxy-D-glucarate = 2-hydroxy-3-oxopropanoate + pyruvate [RHEA:10268]
  Cofactors: Mg(2+)
  Evidence for the pathway: by sequence model
